D-Alanine metabolism; rn01100 Metabolic pathways in Acinetobacter baumannii ATCC 19606 = CIP 70.34 = JCM 6841
Subsystem of Curated model of A. baumannii ATCC 19606 (BioModels MODEL2406250008), a genome-scale metabolic model of Acinetobacter baumannii ATCC 19606 = CIP 70.34 = JCM 6841. It holds 1 reaction and 2 genes.

reaction | equation | compartment | EC | gene rule | PMID
R00401: Alanine racemase | L-Alanine <-> D-Alanine | cytoplasm | 5.1.1.1 | PROKKA_02466 or PROKKA_01006 | -